A biochemical reaction

Equation
Hypoxanthine + NAD+ + H2O <=> Xanthine + NADH + H+

Compounds
* H2O (C00001, H2O)
* NAD+ (C00003, C21H28N7O14P2)
* NADH (C00004, C21H29N7O14P2)
* H+ (C00080, H)
* Hypoxanthine (C00262, C5H4N4O)
* Xanthine (C00385, C5H4N4O2)

Substrate-product pairs
* NAD+ / NADH (RC00001)
* Hypoxanthine / Xanthine (RC00143)

Pathways
* Purine metabolism (map00230)
* Metabolic pathways (map01100)
* Nucleotide metabolism (map01232)

Modules
* Adenine ribonucleotide degradation, AMP => Urate (M00958)

Name of this reaction: hypoxanthine:NAD+ oxidoreductase
KEGG reaction R01768

Enzymes
* xanthine dehydrogenase (EC 1.17.1.4)

Orthologs
* xanthine dehydrogenase molybdenum-binding subunit (ygeS, xdhA, K00087): E. coli xdhA
* xanthine dehydrogenase/oxidase (XDH, K00106): human XDH; Arabidopsis XDH1, XDH2
* xanthine dehydrogenase YagR molybdenum-binding subunit (yagR, K11177): E. coli paoC
* xanthine dehydrogenase YagS FAD-binding subunit (yagS, K11178): E. coli paoB
* xanthine dehydrogenase FAD-binding subunit (ygeT, xdhB, K13479): E. coli xdhB
* xanthine dehydrogenase iron-sulfur-binding subunit (ygeU, xdhC, K13480): E. coli xdhC
* xanthine dehydrogenase small subunit (xdhA, K13481)
* xanthine dehydrogenase large subunit (xdhB, K13482)
* xanthine dehydrogenase YagT iron-sulfur-binding subunit (yagT, K13483): E. coli paoA

Cross-references
* RHEA: 24673
